Automatic matches of the figure's words to Homo sapiens gene names (unchecked): TLR4, RIPK1, FADD, TRADD, BAD, BIK, HTRA2, BAX, TLR3, CASP3, BID, PANX1, ADAM7, ADAM10

Caption: Mechanism of apoptosis. Apoptosis is mediated by intrinsic and extrinsic pathways. The intrinsic pathway is initiated by BAX/BAK oligomerization and MOMP, which together induce cytochrome c release and caspase-9 activation. The extrinsic pathway is triggered by receptor activation (eg, TNFR1, TLRs), resulting in caspase-8 activation. Both pathways converge to activate executioner caspases (eg, caspase-2, caspase-6, caspase-8, caspase-10), causing cell death. Apoptotic cells release “eat-me” signals, including nucleosomal structures and phosphatidylserine (PS), to facilitate phagocytosis. Adapted from41 with permission
Paper: Nanotherapeutic Interventions for Parkinson’s Disease: Modulating Pathogenic Mechanisms and Overcoming Therapeutic Obstacles. Xuanying Yin, et al. Int J Nanomedicine. 2026;21(NA). PMC13021391, F3
Pathway figure: Intrinsic and extrinsic apoptosis pathways converging on executioner caspases
